MNXR139882: geranylgeranyl-diphosphate:bacteriochlorophyllide-b geranylgeranytransferase

Reaction: diphosphate + Geranylgeranyl bacteriochlorophyllide b = Bacteriochlorophyllide b + (2E,6E,10E)-geranylgeranyl diphosphate
Mass and charge balanced.
Compounds:
- diphosphate (MNXM11; chebi:33019), HO7P2, charge -3, SMILES [H]OP(=O)([O-])OP(=O)([O-])[O-]
- Geranylgeranyl bacteriochlorophyllide b (MNXM164796; keggC:C21435), C55H66MgN4O6, charge 0, SMILES C/C=C1\C2=N/C(=C\C3=C(C(C)=O)C(C)=C4/C=C5\N=C(C6=C7C(=C(C)/C(=C/2)N7[Mg]N43)C(=O)[C@@H]6C(=O)OC)[C@@H](CCC(=O)OC/C=C(\C)CC/C=C(\C)CC/C=C(\C)CCC=C(C)C)[C@@H]5C)[C@@H]1C
- Bacteriochlorophyllide b (MNXM726546; chebi:81547), C35H34MgN4O6, charge 0, SMILES C/C=C1\C2=N/C(=C\C3=C(C(C)=O)C(C)=C4/C=C5\N=C(C6=C7C(=C(C)/C(=C/2)N7[Mg]N43)C(=O)[C@@H]6C(=O)OC)[C@@H](CCC(=O)O)[C@@H]5C)C1C
- (2E,6E,10E)-geranylgeranyl diphosphate (MNXM728266; chebi:58756), C20H33O7P2, charge -3, SMILES CC(C)=CCC/C(C)=C/CC/C(C)=C/CC/C(C)=C/COP(=O)([O-])OP(=O)([O-])[O-]
EC numbers: 2.5.1.133 (bacteriochlorophyll a synthase)

The same reaction in each source database:
- KEGG R11517 (geranylgeranyl-diphosphate:bacteriochlorophyllide-b geranylgeranytransferase): Bacteriochlorophyllide b + Geranylgeranyl diphosphate <=> Geranylgeranyl bacteriochlorophyllide b + Diphosphate
